A drug group

This drug group is Cefiderocol.
KEGG drug group DG02976

[Members]
- D11302  Cefiderocol (USAN)
- D11013  Cefiderocol sulfate tosylate (USAN); Cefiderocol tosilate sulfate hydrate (JAN)  <US>

[Comment]
- Antibacterial
